Muc21 (MGI:MGI:3779983)
Organism: Mus musculus
Type: Gene Ontology causal activity model

Annotated activities:
- Muc21 has no recorded molecular function [GO_REF:0000015]
- Muc21 acts causally upstream of or within negative regulation of cell-cell adhesion [PMID 20388707]
- Muc21 acts causally upstream of or within negative regulation of cell-substrate adhesion [PMID 20388707]
Other statements:
- Muc21 (located in plasma membrane) [PMID 20388707]